BBS4: innate immunity interactions
Curated in InnateDB. Organism: Homo sapiens.

BBS4 interacts with MYOG (physical association). two hybrid, PMID 25416956